Th17 cell differentiation
KEGG reference pathway map04659
Class: Organismal Systems > Immune system

Interleukin (IL)-17-producing helper T (Th17) cells serve as a subset of CD4+ T cells involved in epithelial cell- and neutrophil mediated immune responses against extracellular microbes and in the pathogenesis of autoimmune diseases. In vivo, Th17 differentiation requires antigen presentation and co-stimulation, and activation of antigen presenting-cells (APCs) to produce TGF-beta, IL-6, IL-1, IL-23 and IL-21. This initial activation results in the activation and up-regulation of STAT3, ROR(gamma)t and other transcriptional factors in CD4+ T cells, which bind to the promoter regions of the IL-17, IL-21 and IL-22 genes and induce IL-17, IL-21 and IL-22. In contrast, the differentiation of Th17 cells and their IL-17 expression are negatively regulated by IL-2, Th2 cytokine IL-4, IL-27 and Th1 cytokine IFN-gamma through STAT5, STAT6 and STAT1 activation, respectively. Retinoid acid and the combination of IL-2 and TGF-beta upregulate Foxp3, which also downregulates cytokines like IL-17 and IL-21. The inhibition of Th17 differentiation may serve as a protective strategy to 'fine-tune' the expression IL-17 so it does not cause excessive inflammation. Thus, balanced differentiation of Th cells is crucial for immunity and host protection.

## Interactions and regulation
* Key: -> activation, -| inhibition, => induced expression, =| repressed expression, --- binding, -+- dissociation, ..> indirect effect, -/- lost interaction, ... state change.
* IL1B -> IL1R1/IL1RAP
* IL1R1/IL1RAP -> P38; MTOR (indirect effect)
* MTOR => IRF4; NR1F3; NR1F1 (indirect effect)
* P38 => IRF4; NR1F3; NR1F1 (indirect effect)
* TGFB1 -> TGFBR1/TGFBR2
* TGFBR1/TGFBR2 -> SMAD2/SMAD3/SMAD4
* SMAD2/SMAD3/SMAD4 => NR1F3; NR1F1; IL23R/IL12RB1
* IL21 -> the complex of JAK1/JAK3 + IL21R/IL2RG
* IL6 -> the complex of JAK1/JAK2 + IL6R/IL6ST
* IL23A -> the complex of JAK2 + TYK2 + IL23R/IL12RB1
* IL21R/IL2RG -> STAT3
* STAT3 => NR1F3; NR1F1; HIF1A; IL23R/IL12RB1; IL17A; IL17F; IL21; IL22
* IL6R/IL6ST -> STAT3
* IL23R/IL12RB1 -> STAT3
* CD4 --- LCK
* LCK -> ZAP70
* ZAP70 -> LAT
* LAT -> PLCG1
* LAT -> ERK; P38; JNK (indirect effect)
* PLCG1 -> D-myo-Inositol 1,4,5-trisphosphate; Diacylglycerol
* Diacylglycerol -> PRKCQ
* P38 -> JUN (phosphorylation)
* ERK -> FOS (phosphorylation)
* JNK -> JUN (phosphorylation)
* Calcium cation -> PPP3C/PPP3R
* PPP3C/PPP3R -> NFATC2/NFATC1/NFATC3 (dephosphorylation)
* NFATC2/NFATC1/NFATC3 => IL17A; IL17F; IL21; IL22
* the complex of HSP90A + AHR -> IL17A; IL17F; IL21; IL22 (indirect effect)
* the complex of NR1F3 + NR1F1 => IL17A; IL17F; IL21; IL22
* the complex of TRBV + TRAV + CD3E + CD3G + CD3D + CD3Z --- ZAP70
* IKBKA/IKBKB/IKBKG phosphorylates NFKBIB/NFKBIA/NFKBIE
* IL4 -> the complex of JAK1/JAK3 + IL4R/IL2RG
* IL4R/IL2RG -> STAT6
* STAT6 => GATA3
* GATA3 =| NR1F3
* IL27/EBI3 -> the complex of IL27RA + JAK1/JAK2 + TYK2
* IFNG -> the complex of JAK1/JAK2 + IFNGR1/IFNGR2
* IL27RA -> STAT1
* STAT1 => TBX21
* IFNGR1/IFNGR2 -> STAT1
* TBX21 -| RUNX1
* RUNX1 => NR1F3
* SMAD2/SMAD3/SMAD4 => FOXP3
* IL2 -> the complex of JAK1/JAK3 + IL2RA/IL2RB/IL2RG
* Retinoate -> the complex of RARA + RXRA/RXRB/RXRG (indirect effect)
* the complex of RARA + RXRA/RXRB/RXRG => FOXP3
* IL2RA/IL2RB/IL2RG -> STAT5A/STAT5B
* STAT5A/STAT5B => FOXP3
* FOXP3 --- RUNX1
* FOXP3 -| NR1F3
* NR1F3 => IL17A; IL17F; IL21; IL22

## Orthologs on the map
* phosphatidylinositol phospholipase C, gamma-1 (PLCG1, K01116) [EC 3.1.4.11]: human PLCG1
* nuclear factor NF-kappa-B p105 subunit (NFKB1, K02580): human NFKB1
* NF-kappa-B inhibitor beta (NFKBIB, K02581): human NFKBIB
* molecular chaperone HtpG (HSP90A, htpG, K04079): human HSP90AA1, HSP90AB1; budding yeast HSC82, HSP82; E. coli htpG
* serine/threonine-protein phosphatase 2B catalytic subunit (PPP3C, CNA, K04348) [EC 3.1.3.16]: human PPP3CA, PPP3CB, PPP3CC; budding yeast CNA1, CMP2
* mitogen-activated protein kinase 1/3 (ERK, MAPK1_3, K04371) [EC 2.7.11.24]: human MAPK1, MAPK3; budding yeast FUS3, KSS1
* proto-oncogene protein c-fos (FOS, K04379): human FOS
* interleukin 1 receptor type I (IL1R1, CD121a, K04386): human IL1R1
* TGF-beta receptor type-2 (TGFBR2, K04388) [EC 2.7.11.30]: human TGFBR2
* mitogen-activated protein kinase 8/9/10 (c-Jun N-terminal kinase) (JNK, K04440) [EC 2.7.11.24]: human MAPK8, MAPK9, MAPK10
* p38 MAP kinase (P38, K04441) [EC 2.7.11.24]: human MAPK14, MAPK11, MAPK13, MAPK12; budding yeast HOG1
* nuclear factor of activated T-cells, cytoplasmic 1 (NFATC1, NFAT2, K04446): human NFAT5, NFATC1, NFATC2, NFATC3, NFATC4
* Janus kinase 2 (JAK2, K04447) [EC 2.7.10.2]: human JAK2
* transcription factor AP-1 (JUN, K04448): human JUN
* inhibitor of nuclear factor kappa-B kinase subunit alpha (IKBKA, IKKA, K04467) [EC 2.7.11.10]: human CHUK
* mothers against decapentaplegic homolog 2 (SMAD2, K04500): human SMAD2, SMAD3
* mothers against decapentaplegic homolog 4 (SMAD4, K04501): human SMAD4
* interleukin 1 beta (IL1B, K04519): human IL1B
* TGF-beta receptor type-1 (TGFBR1, ALK5, K04674) [EC 2.7.11.30]: human TGFBR1
* interferon gamma (IFNG, K04687): human IFNG
* signal transducer and activator of transcription 3 (STAT3, K04692): human STAT3
* interleukin 1 receptor accessory protein (IL1RAP, K04723): human IL1RAP
* NF-kappa-B inhibitor alpha (NFKBIA, K04734): human NFKBIA
* transcription factor p65 (RELA, K04735): human RELA
* interleukin 6 receptor (IL6R, CD126, K05055): human IL6R
* interleukin 6 signal transducer (IL6ST, GP130, K05060): human IL6ST
* interleukin 12 receptor beta-1 (IL12RB1, CD212, K05063): human IL12RB1
* interleukin 23 receptor (IL23R, K05065): human IL23R
* interleukin 2 receptor alpha (IL2RA, CD25, K05068): human IL2RA
* interleukin 2 receptor beta (IL2RB, CD122, K05069): human IL2RB
* interleukin 2 receptor gamma (IL2RG, CD132, K05070): human IL2RG
* interleukin 4 receptor (IL4R, CD124, K05071): human IL4R
* interleukin 21 receptor (IL21R, CD360, K05075): human IL21R
* interferon gamma receptor 1 (IFNGR1, CD119, K05132): human IFNGR1
* interferon gamma receptor 2 (IFNGR2, K05133): human IFNGR2
* interleukin 6 (IL6, K05405): human IL6
* interleukin 23 subunit alpha (IL23A, K05426): human IL23A
* interleukin 2 (IL2, K05429): human IL2
* interleukin 4 (IL4, K05430): human IL4
* interleukin 21 (IL21, K05434): human IL21
* interleukin 22 (IL22, IL-TIF, K05445): human IL22
* interleukin 17A (IL17A, CTLA8, K05489): human IL17A
* interleukin 17F (IL17F, ML1, K05494): human IL17F
* lymphocyte cell-specific protein tyrosine kinase (LCK, K05856) [EC 2.7.10.2]: human LCK
* NF-kappa-B inhibitor epsilon (NFKBIE, K05872): human NFKBIE
* serine/threonine-protein phosphatase 2B regulatory subunit (PPP3R, CNB, K06268): human CHP1, PPP3R1, PPP3R2, CHP2; budding yeast CNB1
* T-cell surface glycoprotein CD3 delta chain (CD3D, K06450): human CD3D
* T-cell surface glycoprotein CD3 epsilon chain (CD3E, K06451): human CD3E
* T-cell surface glycoprotein CD3 gamma chain (CD3G, K06452): human CD3G
* CD3Z antigen, zeta polypeptide (CD3Z, CD247, K06453): human CD247
* T-cell surface glycoprotein CD4 (CD4, K06454): human CD4
* MHC class II antigen (MHC2, K06752): human 100507709, 100507714, 100509457, 101060835, HLA-DMA, HLA-DMB, HLA-DOA, HLA-DOB, HLA-DPA1, HLA-DPB1, HLA-DQA1, HLA-DQA2, HLA-DQB1, HLA-DQB2, HLA-DRA, HLA-DRB1, HLA-DRB3, HLA-DRB4, HLA-DRB5
* serine/threonine-protein kinase mTOR (MTOR, FRAP, K07203) [EC 2.7.11.1]: human MTOR; budding yeast TOR1, TOR2
* inhibitor of nuclear factor kappa-B kinase subunit beta (IKBKB, IKKB, K07209) [EC 2.7.11.10]: human IKBKB
* inhibitor of nuclear factor kappa-B kinase subunit gamma (IKBKG, IKKG, K07210): human IKBKG
* tyrosine-protein kinase ZAP-70 (ZAP70, K07360) [EC 2.7.10.2]: human ZAP70
* linker for activation of T cells family member 1 (LAT, K07362): human LAT
* hypoxia-inducible factor 1 alpha (HIF1A, K08268): human HIF1A
* runt-related transcription factor 1 (RUNX1, AML1, K08367): human RUNX1
* retinoid X receptor alpha (RXRA, NR2B1, K08524): human RXRA
* retinoid X receptor beta (RXRB, NR2B2, K08525): human RXRB
* retinoid X receptor gamma (RXRG, NR2B3, K08526): human RXRG
* retinoic acid receptor alpha (RARA, NR1B1, K08527): human RARA
* RAR-related orphan receptor alpha (NR1F1, RORA, K08532): human RORA
* RAR-related orphan receptor gamma (NR1F3, RORC, K08534): human RORC
* aryl hydrocarbon receptor (AHR, K09093): human AHR
* interferon regulatory factor 4 (IRF4, K09445): human IRF4
* forkhead box P3 (FOXP3, IPEX, K10163): human FOXP3
* T-box protein 21 (TBX21, K10166): human TBX21
* T cell receptor alpha chain V region (TRAV, K10784)
* T-cell receptor beta chain V region (TRBV, K10785)
* Janus kinase 1 (JAK1, K11217) [EC 2.7.10.2]: human JAK1
* Janus kinase 3 (JAK3, K11218) [EC 2.7.10.2]: human JAK3
* non-receptor tyrosine-protein kinase TYK2 (TYK2, K11219) [EC 2.7.10.2]: human TYK2
* signal transducer and activator of transcription 1 (STAT1, K11220): human STAT1
* signal transducer and activator of transcription 5A (STAT5A, K11223): human STAT5A
* signal transducer and activator of transcription 5B (STAT5B, K11224): human STAT5B
* signal transducer and activator of transcription 6 (STAT6, K11225): human STAT6
* transforming growth factor beta-1 (TGFB1, K13375): human TGFB1
* nuclear factor of activated T-cells, cytoplasmic 2 (NFATC2, NFAT1, K17332): human NFATC2
* nuclear factor of activated T-cells, cytoplasmic 3 (NFATC3, NFAT4, K17333): human NFATC3
* GATA-binding protein 3 (GATA3, K17895): human GATA3
* novel protein kinase C theta type (PRKCQ, K18052) [EC 2.7.11.13]: human PRKCQ
* interleukin 27 receptor alpha (IL27RA, K19598): human IL27RA
* interleukin 27 subunit alpha (IL27, IL27A, K22629): human IL27
* mothers against decapentaplegic homolog 3 (SMAD3, K23605): human SMAD3
* interleukin 27 subunit beta (EBI3, IL27B, K24476): human EBI3

## Compounds
* Calcium cation (C00076)
* Diacylglycerol (C00165)
* Retinoate (C00777)
* D-myo-Inositol 1,4,5-trisphosphate (C01245)

## Related pathways
* MAPK signaling pathway (map04010)
* Calcium signaling pathway (map04020)
* NF-kappa B signaling pathway (map04064)
* HIF-1 signaling pathway (map04066)
* TGF-beta signaling pathway (map04350)
* Cell adhesion molecule (CAM) interaction (map04514)
* Toll-like receptor signaling pathway (map04620)
* JAK-STAT signaling pathway (map04630)
* T cell receptor signaling pathway (map04660)
* Inflammatory bowel disease (map05321)
* Rheumatoid arthritis (map05323)

## Cross-references
* GO: 0072539

## References
* Muranski P and Restifo NP. Essentials of Th17 cell commitment and plasticity. Blood 121:2402-14 (2013) doi:10.1182/blood-2012-09-378653
* O'Shea JJ et al. Signal transduction and Th17 cell differentiation. Microbes Infect 11:599-611 (2009) doi:10.1016/j.micinf.2009.04.007
* Hirahara K et al. Signal transduction pathways and transcriptional regulation in Th17 cell differentiation. Cytokine Growth Factor Rev 21:425-34 (2010) doi:10.1016/j.cytogfr.2010.10.006
* Chen Z et al. Signal transduction pathways and transcriptional regulation in the control of Th17 differentiation. Semin Immunol 19:400-8 (2007) doi:10.1016/j.smim.2007.10.015
* Maddur MS et al. Th17 cells: biology, pathogenesis of autoimmune and inflammatory diseases, and therapeutic strategies. Am J Pathol 181:8-18 (2012) doi:10.1016/j.ajpath.2012.03.044
* Hemdan NY et al. Key molecules in the differentiation and commitment program of T helper 17 (Th17) cells up-to-date. Immunol Lett 148:97-109 (2012) doi:10.1016/j.imlet.2012.09.007
* Dong C. TH17 cells in development: an updated view of their molecular identity and genetic programming. Nat Rev Immunol 8:337-48 (2008) doi:10.1038/nri2295
* Torchinsky MB and Blander JM. T helper 17 cells: discovery, function, and physiological trigger. Cell Mol Life Sci 67:1407-21 (2010) doi:10.1007/s00018-009-0248-3
* Jetten AM. Retinoid-related orphan receptors (RORs): critical roles in development, immunity, circadian rhythm, and cellular metabolism. Nucl Recept Signal 7:e003 (2009) doi:10.1621/nrs.07003
* Oestreich KJ and Weinmann AS. T-bet employs diverse regulatory mechanisms to repress transcription. Trends Immunol 33:78-83 (2012) doi:10.1016/j.it.2011.10.005
* Manni ML et al. A tale of two cytokines: IL-17 and IL-22 in asthma and infection. Expert Rev Respir Med 8:25-42 (2014) doi:10.1586/17476348.2014.854167
* Sha Y and Markovic-Plese S. A role of IL-1R1 signaling in the differentiation of Th17 cells and the development of autoimmune diseases. Self Nonself 2:35-42 (2011) doi:10.4161/self.2.1.15639
* Nakayama T and Yamashita M. The TCR-mediated signaling pathways that control the direction of helper T cell differentiation. Semin Immunol 22:303-9 (2010) doi:10.1016/j.smim.2010.04.010
* Lazarevic V et al. T-bet represses T(H)17 differentiation by preventing Runx1-mediated activation of the gene encoding RORgammat. Nat Immunol 12:96-104 (2011) doi:10.1038/ni.1969
* Pan F et al. Hypoxia-inducible factor 1: A link between metabolism and T cell differentiation and a potential therapeutic target. Oncoimmunology 1:510-515 (2012) doi:10.4161/onci.19457
* Veldhoen M et al. The aryl hydrocarbon receptor links TH17-cell-mediated autoimmunity to environmental toxins. Nature 453:106-9 (2008) doi:10.1038/nature06881
* Deenick EK and Tangye SG. Autoimmunity: IL-21: a new player in Th17-cell differentiation. Immunol Cell Biol 85:503-5 (2007) doi:10.1038/sj.icb.7100114
* Meka RR et al. IL-27-induced modulation of autoimmunity and its therapeutic potential. Autoimmun Rev 14:1131-41 (2015) doi:10.1016/j.autrev.2015.08.001
* Park H et al. A distinct lineage of CD4 T cells regulates tissue inflammation by producing interleukin 17. Nat Immunol 6:1133-41 (2005) doi:10.1038/ni1261
* Zhu S and Qian Y. IL-17/IL-17 receptor system in autoimmune disease: mechanisms and therapeutic potential. Clin Sci (Lond) 122:487-511 (2012) doi:10.1042/CS20110496
* PubMed ids linked to this entry: 16200068, 17768419, 18166487, 18362914, 18408735, 19379825, 19381306, 20054607, 20488727, 21084214, 21151104, 21776333, 22133865, 22324470, 22640807, 22754770, 23036716, 23325835, 24325586, 26253381
